acyl carrier protein activation

Organism: Homo sapiens
Source: HumanCyc (gene list; steps from MetaCyc)

Steps:
1. coenzyme A + an apo-[acp] => adenosine 3',5'-bisphosphate + a holo-[acyl-carrier protein] (EC 2.7.8.7; HOLO-ACP-SYNTH-RXN)
   enzyme: L-aminoadipate-semialdehyde dehydrogenase-phosphopantetheinyl transferase, encoded by AASDHPPT; located in cytosol. Note: The gene encoding the human 4'-phosphopantetheine transferase, identified by BLAST searches, has been cloned, expressed, and characterized [PMID 12815048]. The human enzyme, which is expressed mainly in the cytosolic compartment in a wide range of tissues, is a monomeric protein. The enzyme is capable of transferring the 4'-phosphopantetheine moiety of coenzyme A to a conserved serine residue in both the acyl carrier protein domain of the human cytosolic multifunctional fatty acid synthase and the acyl carrier protein associated independently with human mitochondria. The human 4'-phosphopantetheine transferase is also capable of phosphopantetheinylation of peptidyl carrier and acyl carrier proteins from prokaryotes, and has been implicated in phosphopantetheinylation of the alpha-aminoadipate semialdehyde dehydrogenase involved in lysine catabolism [PMID 11286508]. In contrast to yeast, which utilizes separate 4'-phosphopantetheine transferases to service each of three different carrier protein substrates, humans appear to utilize a single, broad specificity enzyme for all posttranslational 4'-phosphopantetheinylation reactions [PMID 12815048].
   enzyme: 4'-phosphopantetheinyl transferase, encoded by AASDHPPT; located in cytosol; evidence: experimental, PMID 12815048. Note: The gene encoding the human 4'-phosphopantetheine transferase, identified by BLAST searches, has been cloned, expressed, and characterized [PMID 12815048]. The human enzyme, which is expressed mainly in the cytosolic compartment in a wide range of tissues, is a monomeric protein. The enzyme is capable of transferring the 4'-phosphopantetheine moiety of coenzyme A to a conserved serine residue in both the acyl carrier protein domain of the human cytosolic multifunctional fatty acid synthase and the acyl carrier protein associated independently with human mitochondria. The human 4'-phosphopantetheine transferase is also capable of phosphopantetheinylation of peptidyl carrier and acyl carrier proteins from prokaryotes, and has been implicated in phosphopantetheinylation of the alpha-aminoadipate semialdehyde dehydrogenase involved in lysine catabolism [PMID 11286508]. In contrast to yeast, which utilizes separate 4'-phosphopantetheine transferases to service each of three different carrier protein substrates, humans appear to utilize a single, broad specificity enzyme for all posttranslational 4'-phosphopantetheinylation reactions [PMID 12815048].

Genes (1): AASDHPPT

Identifier: PWY-6012-1
Synonyms: [acp] metabolism; ACP metabolism; ACP activation
Pathway class: Protein Modification
Expected taxonomic range: Bacteria; Archaea; Eukaryota
